captafol
Homo sapiens, Comparative Toxicogenomics Database, MeSH C001614

Captafol results in decreased activity of protein:
- DIO2, DIO3 (PMID 30561685)
- DIO1 (PMID 29228274)
- GSTP1 (PMID 8678907)

Captafol results in decreased expression of mRNA:
- TFF1 (PMID 33352482)

Interactions in context:
- hexylglutathione inhibits the reaction [captafol results in decreased activity of GSTP1 protein] (PMID 8678907)

Effects on cell and tissue processes:
- captafol results in increased cellular response to DNA damage stimulus, in HCT116 Cells (PMID 19591892)
